TAF1B
Organism: Homo sapiens
Identifier: Q53T94
Protein name: TATA box-binding protein-associated factor RNA polymerase I subunit B

Regulation collected from pathway and interaction resources:
1. TRIM24 (Transcription intermediary factor 1-alpha) acts on TAF1B [HPRD, PhosphoPoint; PMID 12393749]
2. Signalling regulators without a cited paper, each activates TAF1B: KAT2B [Wang]
3. AR (Androgen receptor) regulates transcription of TAF1B [HTRIdb; PMID 20610535]
4. UBTF (Nucleolar transcription factor 1) induces transcription of TAF1B [TRRUST; PMID 10082553]
5. Binding partners, no direction known: APP [HINT, InnateDB; PMID 21244100, 21832049]; TAF1A [HINT, HPRD, IntAct, SPIKE, Wang; PMID 17318177, 33961781, 7801123, 16713569]; TAF1C [HINT, HPRD, IntAct, SPIKE, Wang; PMID 17318177, 33961781, 7801123, 16713569]; TAF1D [HINT, Lit-BM-17; PMID 17318177, 19615732, 33961781, 26186194]; TBP [HINT, HPRD, IntAct, SPIKE; PMID 17318177, 26496610, 35271311, 7801123, 16713569]; THAP7 [HINT, Lit-BM-17; PMID 15561719, 16195249]; TP53 [HPRD, SPIKE; PMID 10913176, 16713569]

Intercellular roles and location: intracellular, transmembrane